# cephalosporin-C acetylhdrolase
KEGG reaction R03062

## Equation
Cephalosporin C + H2O <=> Deacetylcephalosporin C + Acetate

## Compounds
  H2O (C00001, H2O)
  Acetate (C00033, C2H4O2)
  Cephalosporin C (C00916, C16H21N3O8S)
  Deacetylcephalosporin C (C03112, C14H19N3O7S)

## Substrate-product pairs
  Acetate / Cephalosporin C (RC00020)
  Cephalosporin C / Deacetylcephalosporin C (RC00041)

## Pathways
  Penicillin and cephalosporin biosynthesis (map00311)
  Biosynthesis of secondary metabolites (map01110)

## Enzymes
  cephalosporin-C deacetylase (EC 3.1.1.41)

## Orthologs
  cephalosporin-C deacetylase (cah, K01060)

## Comment
  Ref.1 : Appl. Environ. Microbiol. June 1995, Vol61, No6, p2224-2229

## Cross-references
  RHEA: 22599
